# RANBP3
Organism: Homo sapiens

Complexes listed under this subunit:
RANBP3 x4 [PDB; PDB:2y8f, PDB:2y8g]